EC 2.3.1.300: branched-chain beta-ketoacyl-[acyl-carrier-protein] synthase

Reaction catalysed:
- 3-methylbutanoyl-CoA + malonyl-[ACP] + H(+) = 5-methyl-3-oxohexanoyl-[ACP] + CO2 + CoA
- 2-methylpropanoyl-CoA + malonyl-[ACP] + H(+) = 4-methyl-3-oxopentanoyl-[ACP] + CO2 + CoA
- (2S)-2-methylbutanoyl-CoA + malonyl-[ACP] + H(+) = (4S)-4-methyl-3-oxohexanoyl-[ACP] + CO2 + CoA
Comments:
- The enzyme is responsible for initiating branched-chain fatty acid biosynthesis by the dissociated (or type II) fatty-acid biosynthesis system (FAS-II) in some bacteria, using molecules derived from degradation of the branched-chain amino acids L-leucine, L-valine, and L-isoleucine to form the starting molecules for elongation by the FAS-II system.
- In some organisms the enzyme is also able to use acetyl-CoA, leading to production of a mix of branched-chain and straight-chain fatty acids (cf. EC 2.3.1.180).
Class: Transferases (EC 2.-.-.-) > Acyltransferases (EC 2.3.-.-) > Transferring groups other than amino-acyl groups (EC 2.3.1.-)
Rhea reactions: 2-methylpropanoyl-CoA + malonyl-[ACP] + H(+) = 4-methyl-3-oxopentanoyl-[ACP] + CO2 + CoA (RHEA:42268); 3-methylbutanoyl-CoA + malonyl-[ACP] + H(+) = 5-methyl-3-oxohexanoyl-[ACP] + CO2 + CoA (RHEA:42272); (2S)-2-methylbutanoyl-CoA + malonyl-[ACP] + H(+) = (4S)-4-methyl-3-oxohexanoyl-[ACP] + CO2 + CoA (RHEA:42276)
Pathways recorded on its proteins:
- Lipid metabolism; fatty acid biosynthesis (10)

Swiss-Prot proteins (10 in 8 organisms):
- Bacillus subtilis (strain 168): fabHA (O34746), fabHB (O07600)
- Cutibacterium acnes (Propionibacterium acnes): fabH (P0DW99)
- Listeria monocytogenes serotype 1/2a (strain 10403S): fabH (C0LNR0)
- Streptococcus pneumoniae serotype 4 (strain ATCC BAA-334 / TIGR4): fabH (P0A3C5)
- Streptomyces coelicolor (strain ATCC BAA-471 / A3(2) / M145): fabH1 (P72392), fabH2 (Q9ZBV4)
- Streptomyces glaucescens: fabH (Q54206)
- Streptomyces lividans: fabH (Q9F6D4)
- Xanthomonas campestris pv. campestris (strain 8004): fabH (Q4URQ0)
